Possible Homo sapiens genes, matched automatically to the figure's text: ALAD, UROS, UROD, CPOX, PPOX, FECH

Caption: Origins and subcellular localizations of the tetrapyrrole synthesis enzymes in different eukaryotes. A. Heme biosynthesis starting with C4 pathway of primary heterotrophic eukaryotes. The localization of CPOX differs between the animal cell (continuous line) and yeast (dashed line). B. Tetrapyrrole biosynthesis pathway that is shared by most of the photosynthetic eukaryotes starting from glutamyl-tRNAGlu. C. Origins and suggested locations of the two tetrapyrrole pathways in Euglena gracilis. Origins of the enzymes are inferred from the phylogenetic trees that are depicted in ( online). The locations of PPOX and FeCH in the plastid of E. gracilis are implied only by their origins because the N-terminal sequences are not available for these enzymes. Dashed arrowheads indicate possible dual localizations of UROS and UROD in the plastid and either cytosol or mitochondrion of E. gracilis. The question marks stand for enzyme orthologues that are present in either photosynthetic or heterotrophic eukaryotes but were not found in the limited sequence data of E. gracilis.
Paper: Sequence Evidence for the Presence of Two Tetrapyrrole Pathways in Euglena gracilis. Luděk Kořený, et al. Genome Biol Evol. 2011;3:359-364. PMC5654406, F1
Pathway figure: Sequence Evidence for the Presence of Two Tetrapyrrole Pathways in Euglena gracilis
